MNXR97959: ABC transporter

Reaction: estrone 3-O-(beta-D-glucuronate) (MNXM1104134) [side 1] + H(+) (MNXM1) [side 2] + ADP (MNXM40333) [side 2] + phosphate (MNXM9) [side 2] = estrone 3-O-(beta-D-glucuronate) (MNXM1104134) [side 2] + ATP (MNXM3) [side 2] + H2O (WATER) [side 2]
Mass and charge balanced. Transport between compartments.
Compounds:
- estrone 3-O-(beta-D-glucuronate) (MNXM1104134; chebi:136634), C24H29O8, charge -1, SMILES C[C@]12CC[C@@H]3C4=C(C=C(O[C@@H]5O[C@H](C(=O)[O-])[C@@H](O)[C@H](O)[C@H]5O)C=C4)CC[C@H]3[C@@H]1CCC2=O
- H(+) (MNXM1; mnx:PROTON), H, charge 1, SMILES [H+]
- ADP (MNXM40333; chebi:456216), C10H12N5O10P2, charge -3, SMILES NC1=NC=NC2=C1N=CN2[C@@H]1O[C@H](COP(=O)([O-])OP(=O)([O-])[O-])[C@@H](O)[C@H]1O
- phosphate (MNXM9; chebi:43474), HO4P, charge -2, SMILES [H]OP(=O)([O-])[O-]
- ATP (MNXM3; chebi:30616), C10H12N5O13P3, charge -4, SMILES NC1=NC=NC2=C1N=CN2[C@@H]1O[C@H](COP(=O)([O-])OP(=O)([O-])OP(=O)([O-])[O-])[C@@H](O)[C@H]1O
- H2O (WATER; mnx:WATER), H2O, charge 0, SMILES [H]O[H]

The same reaction in each source database:
- BiGG ESTRONEGLCt (ABC transporter): ADP C10H12N5O10P2 [cytosol] + H+ [cytosol] + Phosphate [cytosol] + Estrone 3-glucosiduronic acid [extracellular] = ATP C10H12N5O13P3 [cytosol] + H2O H2O [cytosol] + Estrone 3-glucosiduronic acid [cytosol]
- VMH ESTRONEGLCt: Water [cytosol] + ATP [cytosol] + estrone 3-glucosiduronic acid [cytosol] => h [cytosol] + ADP [cytosol] + hydrogenphosphate [cytosol] + estrone 3-glucosiduronic acid [extracellular]
